Ortholog: small nucleolar RNA SNOR128
KEGG ortholog K28306
Symbol: SNOR128

[Functional classification]
  KEGG Orthology (KO) > Brite Hierarchies > Protein families: genetic information processing > Ribosome biogenesis
  KEGG Orthology (KO) > Brite Hierarchies > RNA family > Non-coding RNAs
  Ribosome biogenesis > Related small nucleolar RNAs > Box C/D snoRNAs > SnoRNAs act as guides for 2'-O-ribose methylation
  Non-coding RNAs > Small nucleolar RNA

[Genes in model organisms]
  Arabidopsis thaliana (thale cress): AT2G07605, AT2G07615

[References]
  Chen HM and Wu SH. Mining small RNA sequencing data: a new approach to identify small nucleolar RNAs in Arabidopsis. Nucleic Acids Res 37:e69 (2009) PMID:19357091
